SBML model, repository sybila/biodivine-boolean-models: source.multivalued

The CORE network of OCT4 and SOX2 after forming the complex will activate the NANOG and core will be maintained. the architecture of the OSN network should be refined to omit Nanog influence on OS expression and incorporate not positive but negative Nanog autoregulation.


Species
- bFGF: levels 0-1; fixed. bFGF activates the PI3K pathway
- IGF1: levels 0-1; fixed. IGF1 which is secreted by the leydig cells will bind to the IGF1R receptor to acrtivate the PI3K pathway which maintains the pluripotency of GSCs by IGF1 depenedent pathway
- Retinol: levels 0-1; fixed. Retinol Promotes self Renewal of mGSCs and maintains pluripotency of mGSCs and it is used as a input to the model.
- LIF: levels 0-1; fixed. LIF signalling showing its impotance in maintenance of pluripotency by actvating the STAT3 and PI3K which activated the genes responsible for cell survival and self renewal.
- GDNF: levels 0-1; fixed. GDNF binds to GFRalpha1 to activate the PI3K and SFK pathway to activate the pluripotency related genes like TBX3 and ETV5 etc which play a major role in the pluripotency of maGSCs.
- BMP4: levels 0-1; fixed. BMP4 pathway for PGC specification. BMP4 (or BMP2) binds to a type I and II receptor complex to phosphorylate SMAD1/5. The phosphorylated SMAD1/5 dimerizes with SMAD4 and translocates to the nucleus. PRDM14 is activated and TFAP2C is also activated to upregulated the pluripotent genes and and germline associated genes .
- TGFB: levels 0-1; fixed. TGF-β signaling in GSCs compared with ESCs, play a pivotal role in preventing MET in GSCs, thereby inhibiting their reprogramming to pluripotency
- OCT4: levels 0-1. The CORE network of OCT4 and SOX2 after forming the complex will activate the NANOG and core will be maintained. the architecture of the OSN network should be refined to omit Nanog influence on OS expression and incorporate not positive but negative Nanog autoregulation.
- SOX2: levels 0-1. The CORE network of OCT4 and SOX2 after forming the complex will activate the NANOG and core will be maintained. the architecture of the OSN network should be refined to omit Nanog influence on OS expression and incorporate not positive but negative Nanog autoregulation.
- OCT4SOX2: levels 0-1. The CORE network of OCT4 and SOX2 after forming the complex will activate the NANOG and core will be maintained. the architecture of the OSN network should be refined to omit Nanog influence on OS expression and incorporate not positive but negative Nanog autoregulation.
- NANOG: levels 0-1. The CORE network of OCT4 and SOX2 after forming the complex will activate the NANOG and core will be maintained. the architecture of the OSN network should be refined to omit Nanog influence on OS expression and incorporate not positive but negative Nanog autoregulation.
- TET1: levels 0-1. Tet1 modified mGSCs had better self-renewal and proliferation ability than wild-type mGSCs, mTet1 could also up-regulate JMJD3 to decrease H3K27me3, which also showed to suppress the MEK-ERK pathway.
- LIN28a: levels 0-1. Lin28a gene regulatory regions may be under the direct control of the core pluripotency factors Oct4 and Sox2 (You et al., 2011). This and related findings point to a downstream position of Lin28a relative to Oct4 and other core pluripotency factors in the regulatory hierarchy Early studies showed that Lin28a serves as a marker of Germline stem cells and promotes the proliferation capacity of mouse SSCs.
- PI3K: levels 0-1. LIF signalling showing its impotance in maintenance of pluripotency by actvating the STAT3 and PI3K which activated the genes responsible for cell survival and self renewal.
- STAT3: levels 0-1. LIF signalling also activates the STAT3 and STAT3 also activaes the KLF4
- KLF4: levels 0-1. LIF signalling also activates the STAT3 and STAT3 also activaes the KLF4 Klf4 activates multiple epithelial genes including E-cadherin protein wich includes CDH1 and its knockdown impairs reprogramming and effects the MET
- AKT: levels 0-1. AKT activates the TBX3 and TBX3 activates the NANOG
- SFK: levels 0-1. GDNF binds to GFRalpha1 to activate the PI3K and SFK pathway to activate the pluripotency related genes like TBX3 and ETV5 etc which play a major role in the pluripotency of maGSCs.
- ETV5: levels 0-1. GDNF binds to GFRalpha1 to activate the PI3K and SFK pathway to activate the pluripotency related genes like TBX3 and ETV5 etc which play a major role in the pluripotency of maGSCs. ETV5 promotes MET
- cell: symbol TBX3; levels 0-1. AKT activates the TBX3 and TBX3 activates the NANOG
- SMAD1_5: levels 0-1. SMAD1_5 is activated by BMP4
- SMAD3: levels 0-1. TGFB activates SAMD3
- CDH1: levels 0-2. GSCs have moderate to no detectable CDH1 expression. During prolonged culturing rare, transitional GSCs emerge with higher CDH1, reflecting an initiation of MET. Additional known and unknown factors further drive reprogramming of MET transitional colonies to a fully epigenetically reprogrammed state of pluripotency. OCT4 upreguates the CDH1
- SMAD1_5_4: levels 0-1. BMP4 pathway for PGC specification. BMP4 (or BMP2) binds to a type I and II receptor complex to phosphorylate SMAD1/5. The phosphorylated SMAD1/5 dimerizes with SMAD4 and translocates to the nucleus. PRDM14 is activated and TFAP2C is also activated to upregulated the pluripotent genes and and germline associated genes .
- PRDM14: levels 0-1. BMP4 pathway for PGC specification. BMP4 (or BMP2) binds to a type I and II receptor complex to phosphorylate SMAD1/5. The phosphorylated SMAD1/5 dimerizes with SMAD4 and translocates to the nucleus. PRDM14 is activated and TFAP2C is also activated to upregulated the pluripotent genes and and germline associated genes .
- TFAP2C: levels 0-1. BMP4 pathway for PGC specification. BMP4 (or BMP2) binds to a type I and II receptor complex to phosphorylate SMAD1/5. The phosphorylated SMAD1/5 dimerizes with SMAD4 and translocates to the nucleus. PRDM14 is activated and TFAP2C is also activated to upregulated the pluripotent genes and and germline associated genes .
- DMRT1: levels 0-1. DMRT1 is gulates the pluripotency of germ line stem cells it causes the hypomethylation in the promoters
- EZH2: levels 0-1. EZH2 is involved in self renewal mechanism of the germ line stem cells and also can be used as a marker for GSCs
- MET: levels 0-1

Logical rules
- OCT4: level 1 if OCT4SOX2 = 0 and KLF4 = 1 or OCT4SOX2 = 1; otherwise 0
   inputs: OCT4SOX2 (activates), KLF4 (activates)
- SOX2: level 1 if OCT4SOX2 = 0 and PRDM14 = 1 or OCT4SOX2 = 1 and PRDM14 = 0 and DMRT1 = 0 or OCT4SOX2 = 1 and PRDM14 = 1; otherwise 0
   inputs: OCT4SOX2 (activates), PRDM14 (activates), DMRT1 (inhibits)
- OCT4SOX2: level 1 if OCT4 = 1 and SOX2 = 1; otherwise 0
   inputs: OCT4 (activates), SOX2 (activates)
- NANOG: level 1 if OCT4SOX2 = 0 and NANOG = 0 and KLF4 = 0 and TBX3 = 0 and SMAD1_5 = 1 or OCT4SOX2 = 0 and NANOG = 0 and KLF4 = 0 and TBX3 = 1 or OCT4SOX2 = 0 and NANOG = 0 and KLF4 = 1 and TBX3 = 0 and SMAD1_5 = 0 and EZH2 = 0 or OCT4SOX2 = 0 and NANOG = 0 and KLF4 = 1 and TBX3 = 0 and SMAD1_5 = 1 or OCT4SOX2 = 0 and NANOG = 0 and KLF4 = 1 and TBX3 = 1 or OCT4SOX2 = 0 and NANOG = 1 and TBX3 = 0 and SMAD1_5 = 1 or OCT4SOX2 = 0 and NANOG = 1 and TBX3 = 1 or OCT4SOX2 = 1; otherwise 0
   inputs: OCT4SOX2 (activates), NANOG (inhibits), KLF4 (activates), cell (activates), SMAD1_5 (activates), EZH2 (inhibits)
- TET1: level 1 if OCT4 = 0 and NANOG = 1 or OCT4 = 1; otherwise 0
   inputs: OCT4 (activates), NANOG (activates)
- LIN28a: level 1 if SOX2 = 1; otherwise 0
   inputs: SOX2 (activates)
- PI3K: level 1 if LIF = 0 and GDNF = 1 or LIF = 1; otherwise 0
   inputs: LIF (activates), GDNF (activates)
- STAT3: level 1 if LIF = 1; otherwise 0
   inputs: LIF (activates)
- KLF4: level 1 if STAT3 = 0 and TFAP2C = 1 or STAT3 = 1; otherwise 0
   inputs: STAT3 (activates), TFAP2C (activates)
- AKT: level 1 if PI3K = 1; otherwise 0
   inputs: PI3K (activates)
- SFK: level 1 if GDNF = 1; otherwise 0
   inputs: GDNF (activates)
- ETV5: level 1 if OCT4 = 0 and SOX2 = 0 and NANOG = 0 and SFK = 1 or OCT4 = 0 and SOX2 = 0 and NANOG = 1 or OCT4 = 0 and SOX2 = 1 or OCT4 = 1; otherwise 0
   inputs: OCT4 (activates), SOX2 (activates), NANOG (activates), SFK (activates)
- cell: level 1 if AKT = 1; otherwise 0
   inputs: AKT (activates)
- SMAD1_5: level 1 if BMP4 = 1; otherwise 0
   inputs: BMP4 (activates)
- SMAD3: level 1 if TGFB = 1; otherwise 0
   inputs: TGFB (activates)
- CDH1: level 1 if OCT4 = 0 and KLF4 = 1 and SMAD3 = 1 or OCT4 = 1 and SMAD3 = 1; level 2 if OCT4 = 0 and KLF4 = 1 and SMAD3 = 0 or OCT4 = 1 and SMAD3 = 0; otherwise 0
   inputs: OCT4 (activates), KLF4 (activates), SMAD3 (inhibits)
- SMAD1_5_4: level 1 if SMAD1_5 = 1; otherwise 0
   inputs: SMAD1_5 (activates)
- PRDM14: level 1 if STAT3 = 0 and SMAD1_5_4 = 1 or STAT3 = 1; otherwise 0
   inputs: STAT3 (activates), SMAD1_5_4 (activates)
- TFAP2C: level 1 if PRDM14 = 1; otherwise 0
   inputs: PRDM14 (activates)
- DMRT1: level 1 if OCT4 = 0 and SOX2 = 0 and TFAP2C = 0; otherwise 0
   inputs: OCT4 (inhibits), SOX2 (inhibits), TFAP2C (inhibits)
- EZH2: level 1 if OCT4 = 0 or OCT4 = 1 and SOX2 = 0; otherwise 0
   inputs: OCT4 (inhibits), SOX2 (inhibits)
- MET: level 1 if ETV5 = 0 and CDH1 >= 1 or ETV5 = 1; otherwise 0
   inputs: ETV5 (activates), CDH1 (activates)